Organism: Plasmodium falciparum 3D7
Source: Malaria Parasite Metabolic Pathways (MPMP)

Roles in the map and the genes that fill them:
- Apaf-1: PF3D7_0826700 (receptor for activated c kinase)
- APC10: PF3D7_1217600 (anaphase-promoting complex subunit 10, putative)
- CAF1: PF3D7_1329300 (chromatin assembly factor 1 subunit, putative)
- CDC20: PF3D7_1026400 (cell division cycle protein 20 homolog, putative)
- CDC48: PF3D7_0619400 (cell division cycle protein 48 homologue, putative)
- CNB: PF3D7_1451700 (calcineurin subunit B)
- CSF1: PF3D7_0620500 (cleavage stimulation factor subunit 1, putative)
- DPH7 (EC 3.1.1.97): PF3D7_0608000 (diphthine methyltransferase, putative)
- MBL (EC 3.5.2.6): PF3D7_1474300 (DNA repair metallo-beta-lactamase protein, putative)
- PAP (EC 2.7.7.19): PF3D7_0625600 (poly(A) polymerase PAP, putative)
- RAD23: PF3D7_1011700 (DNA repair protein RAD23, putative)
- RAD54 (EC 3.6.4.12): PF3D7_0803400 (DNA repair and recombination protein RAD54, putative)
- RESA3: PF3D7_1149200 (ring-infected erythrocyte surface antigen)
- RRB1: PF3D7_0816000 (ribosome assembly protein RRB1, putative)
- RRB4: PF3D7_1146000 (ribosome assembly protein 4, putative)
- RRP45: PF3D7_0218700 (pre-mRNA-processing protein 45, putative)
- XPA binding: PF3D7_1201500 (XPA binding protein 1, putative)
- YTM1: PF3D7_0630500 (ribosome biogenesis protein YTM1, putative)

Pathway name: WD40 proteins as platforms of protein-protein interactions

Category: Genetic Information Processing > Translation
